Organism: Homo sapiens
Source: CORUM
Cell line: colon cancer cells
Purification: coimmunoprecipitation; fluorescence technology
Reference: PMID 34518538

Subunits (3):
- CD274 (CD274 molecule): Programmed cell death 1 ligand 1
- RAB11A (RAB11A, member RAS oncogene family): Ras-related protein Rab-11A
- TRAPPC4 (trafficking protein particle complex subunit 4): Trafficking protein particle complex subunit 4

Complex: CD274-RAB11A-TRAPPC4 complex
Functions: immune response; vesicle-mediated transport; recycling endosome; vesicle tethering
